Organism: Homo sapiens

Steps:

Step 1: OGG1beta G12E does not translocate to mitochondria
Failed reaction: it does not take place, and no products form. Normal inputs: OGG1-4 G12E
Compartment: cytosol
A missense mutation in OGG1, reported in kidney cancer, leads to substitution of glycine at position 12 with glutamic acid residue, disrupting the mitochondrial targeting sequence at the N-terminus of OGG1. OGG1beta G12E mutant is unable to translocate to the mitochondrion (Audebert et al. 2002). It is uncertain whether OGG1beta participates in the repair of 8-oxoguanine lesions in mitochondrial DNA. While some studies have reported DNA glycosylase activity of OGG1 beta (reviewed by Furihata 2015) and preservation of this activity in OGG1beta G12E mutant (Audebert et al. 2002), other studies have reported lack of DNA glycosylase activity in OGG1beta (Hashiguchi et al. 2004).
References, PMID: 12509224, 27350816, 15494448

Members (1): OGG1

These steps make up the pathway: Defective OGG1 Localization
Reactome R-HSA-9657050

Parent pathway: Defective Base Excision Repair Associated with OGG1

OGG1 splicing isoform beta contains a mitochondrial targeting sequence at the N terminus and lacks the C terminal nuclear localization signal. OGG1beta localizes to mitochondria (Nishioka et al. 1999), where it might participate in the repair of mitochondrial DNA, although its role in mitochondrial base excision repair has not been confirmed. OGG1beta G12E mutant, reported in kidney cancer, is unable to translocate to the mitochondrion as the missense mutation disrupts the mitochondrial targeting sequence (Audebert et al. 2002).
References, PMID: 12509224, 10233168